Pathway: UMP biosynthesis via salvage pathway
Organism: Fervidobacterium nodosum (strain ATCC 35602 / DSM 5306 / Rt17-B1)

Class: Pyrimidine metabolism

Sub-pathway: UMP from uracil
Step 1 of 1: Uracil phosphoribosyltransferase, gene upp (Fnod_0280), UniProt A7HJR3, EC 2.4.2.9
  UMP + diphosphate = 5-phospho-alpha-D-ribose 1-diphosphate + uracil [RHEA:13017]
  Cofactors: Mg(2+)
  Regulation: Allosterically activated by GTP.
  Function: Catalyzes the conversion of uracil and 5-phospho-alpha-D-ribose 1-diphosphate (PRPP) to UMP and diphosphate.
  Evidence for the pathway: by sequence model
